Dihydrodiol dehydrogenase 3 (gene AKR1C4, UniProt P52898, BMDBP01290)

Organism: Bos taurus
Type: enzyme
EC: 1.1.1.-, 1.1.1.209, 1.1.1.210, 1.1.1.51, 1.1.1.53, 1.1.1.62, 1.1.1.357, 1.1.1.225
General function: Involved in oxidoreductase activity

Reactions:
7a-Hydroxy-5b-cholestan-3-one + NAD => 3a,7a-Dihydroxy-5b-cholestane + NADP
7a-Hydroxy-cholestene-3-one + NADPH <= 7a-Hydroxy-5b-cholestan-3-one + NADP
7a,12a-Dihydroxy-cholestene-3-one + NADPH => 7a,12a-Dihydroxy-5b-cholestan-3-one + NADP
7a,12a-Dihydroxy-5b-cholestan-3-one + NADP => 5-b-Cholestane-3a ,7a ,12a-triol + NADPH
Tetrahydrocorticosterone + NADP <=> 11b,21-Dihydroxy-5b-pregnane-3,20-dione + NADPH

Associated metabolites:
NADP